Reaction: UDP (MNXM1102128) + Umbelliferone glucuronide (MNXM169385) = UDP-alpha-D-glucuronate (MNXM1104890) + umbelliferone (MNXM2293)
Not balanced or not checked.

The same reaction in each source database:
- SABIO-RK: UDPglucuronate + Umbelliferone = UDP + Umbelliferone glucuronide

Names: glucuronosyltransferase
EC numbers: 2.4.1.17 (glucuronosyltransferase)
Source identifiers: SABIO-RK 10934
MetaNetX MNXR130166
